Charged-GLN-tRNAs (cpd26693) in ModelSEED biochemistry

formula C33H43N13O23P3R, charge -2; SMILES *OP(=O)([O-])OC[C@H]1O[C@@H](n2ccc(N)nc2=O)[C@H](O)[C@@H]1OP(=O)([O-])OC[C@H]1O[C@@H](n2ccc(N)nc2=O)[C@H](O)[C@@H]1OP(=O)([O-])OC[C@H]1O[C@@H](n2cnc3c(N)ncnc32)[C@H](OC(=O)[C@@H]([NH3+])CCC(N)=O)[C@@H]1O

Synonyms: an L-glutaminyl-[tRNAGln]; glutaminyl-tRNA

MetaCyc Charged-GLN-tRNAs

Formed in:
- H2O + ATP + L-Glutamine + L-glutamyl-tRNAGln <=> ADP + Phosphate + L-Glutamate + H+ + Charged-GLN-tRNAs (rxn19014, EC 6.3.5.7)
- ATP + L-Glutamine + GLN-tRNAs <=> PPi + AMP + H+ + Charged-GLN-tRNAs (rxn19832, EC 6.1.1.18)
- NH3 + Glu-tRNA(Gln) <=> Phosphate + H+ + Charged-GLN-tRNAs (rxn58735)